5-(N-(4-((4-ethylbenzyl)thio)phenyl)sulfamoyl)-2-methylbenzoic acid
organism not stated, Comparative Toxicogenomics Database, MeSH C000588958

Interactions in context:
- 5-(N-(4-((4-ethylbenzyl)thio)phenyl)sulfamoyl)-2-methylbenzoic acid binds to and results in increased activity of PPARA protein (PMID 23631744)
